Reactions and enzymes of one metabolic pathway
- aminobutyraldehyde dehydrogenase (EC 1.2.1.19) [Homo sapiens ALDH1A1, ALDH9A1, ALDH2; Mus musculus Aldh1a1, Aldh9a1, Aldh2; Escherichia coli K-12 patD, puuC; Arabidopsis thaliana ALDH10A8, ALDH10A9]; succinate-semialdehyde dehydrogenase (NAD+) (EC 1.2.1.24) [Homo sapiens ALDH2, ALDH5A1; Mus musculus Aldh2, Aldh5a1; Escherichia coli K-12 puuC; Arabidopsis thaliana ALDH5F1]; benzaldehyde dehydrogenase (NAD+) (EC 1.2.1.28) [Homo sapiens ALDH1A1, ALDH1B1, ALDH3A1, ALDH3B1; Mus musculus Aldh1a1, Aldh1b1, Aldh3a1, Aldh3b1; Bacillus subtilis subsp. subtilis str. 168 yfmT]; aryl-aldehyde dehydrogenase (EC 1.2.1.29); aldehyde dehydrogenase (NAD+) (EC 1.2.1.3) [Homo sapiens ALDH1A1, ALDH1B1, ALDH3A2, ALDH3B2, ALDH7A1, ALDH9A1, ALDH2; Mus musculus Aldh1a1, Aldh1a7, Aldh1b1, Aldh3a2, Aldh3b2, Aldh3b3, Aldh7a1, Aldh9a1, Aldh2; Saccharomyces cerevisiae S288C ALD2, ALD3, HFD1; Arabidopsis thaliana ALDH22A1, ALDH2B4, ALDH2B7, ALDH2C4, ALDH3F1, ALDH3H1, ALDH3I1, ALDH7B4; Bacillus subtilis subsp. subtilis str. 168 ywdH, aldX, dhaS, aldY]; L-aminoadipate-semialdehyde dehydrogenase (EC 1.2.1.31) [Homo sapiens ALDH7A1; Mus musculus Aldh7a1; Saccharomyces cerevisiae S288C LYS2]; retinal dehydrogenase (EC 1.2.1.36) [Homo sapiens ALDH1A1, ALDH1A2, ALDH1A3, ALDH1B1, ALDH2; Mus musculus Aldh1a1, Aldh1a2, Aldh1a3, Aldh1b1, Aldh2]; long-chain-aldehyde dehydrogenase (EC 1.2.1.48) [Homo sapiens ALDH3B1, ALDH3B2; Mus musculus Aldh3b1, Aldh3b2]; aldehyde dehydrogenase [NAD(P)+] (EC 1.2.1.5) [Homo sapiens ALDH3A1, ALDH3B1; Mus musculus Aldh3a1, Aldh3b1; Saccharomyces cerevisiae S288C ALD4]; 4-hydroxybenzaldehyde dehydrogenase (NAD+) (EC 1.2.1.64) [Saccharomyces cerevisiae S288C HFD1]; salicylaldehyde dehydrogenase (EC 1.2.1.65); vanillin dehydrogenase (EC 1.2.1.67) [Bacillus subtilis subsp. subtilis str. 168 yfmT]; fluoroacetaldehyde dehydrogenase (EC 1.2.1.69); aldehyde ferredoxin oxidoreductase (EC 1.2.7.5); alcohol dehydrogenase (EC 1.1.1.1) [Homo sapiens ADH1A, ADH1B, ADH1C, ADH6, ADH7, ADH5; Mus musculus Adh1, Adh7, Adh5; Saccharomyces cerevisiae S288C ADH1, ADH2, ADH3, ADH4, ADH5, SFA1; Escherichia coli K-12 yiaY, adhE, adhP, eutG, frmA; Arabidopsis thaliana ADH1, At1g22430, At1g22440, At1g32780, At1g64710, At4g22110, At5g24760, At5g42250, ADH2]: an aromatic aldehyde + NAD+ + H2O = an aromatic acid + NADH + H+
   note: general reaction; natural substrates
   ids: KEGG R01419,R01486; MetaCyc ARYL-ALDEHYDE-DEHYDROGENASE-RXN,BENZALDEHYDE-DEHYDROGENASE-NAD+-RXN; SABIO-RK 1606; BRENDA BR29397,BR36777
- aspartate ammonia-lyase (EC 4.3.1.1) [Escherichia coli K-12 aspA; Bacillus subtilis subsp. subtilis str. 168 ansB]; tyrosine ammonia-lyase (EC 4.3.1.23); phenylalanine ammonia-lyase (EC 4.3.1.24) [Arabidopsis thaliana PAL1, PAL2, PAL3, PAL4]; phenylalanine/tyrosine ammonia-lyase (EC 4.3.1.25); L-tryptophan ammonia lyase (EC 4.3.1.31): L-phenylalanine = trans-cinnamate + NH3
   note: natural substrates
   ids: KEGG R00697; MetaCyc PHENYLALANINE-AMMONIA-LYASE-RXN; SABIO-RK 1076; BRENDA BR3427
- no enzyme assigned: cinnamate + H2O = 3-hydroxy-3-phenylpropanoate
   note: natural substrates
   ids: MetaCyc RXN-11269
- no enzyme assigned: 3-hydroxy-3-phenylpropanoate = benzaldehyde + acetate
   note: natural substrates
   ids: MetaCyc RXN-11270
Gene names in square brackets are Swiss-Prot proteins with that EC number.

Pathway: benzoate biosynthesis II (CoA-independent, non-beta-oxidative) (MetaCyc pathway; reactions matched in BKMS-react)